Pathway figure: Schematic diagram description of the mechanism underlying miR-138-5p/NLRP3/caspase-1 axis in LPS-induced hippocampal neuroinflammation and cognitive impairment
Paper: MicroRNA-138-5p Regulates Hippocampal Neuroinflammation and Cognitive Impairment by NLRP3/Caspase-1 Signaling Pathway in Rats. Xiaojin Feng, et al. J Inflamm Res. 2021;14:1125-1143. PMC8009546, F9
Candidate Homo sapiens genes, from OCR of the figure and alias matching: IRF6, NLRP3, PYCARD, IL1B, IL18

Caption: Schematic diagram description of the mechanism underlying miR-138-5p/NLRP3/caspase-1 axis in LPS-induced hippocampal neuroinflammation and cognitive impairment. LPS downregulates the miR-138-5p expression, then activates the NLRP3 inflammasome results in caspase-1 activation, which cleaves pro-IL-1β and pro-IL-18 into IL-1β and IL-18. Consequently, hippocampal neuroinflammation level was increased and induced cognitive impairment.
